Nogales2020 - Genome-scale metabolic network of Pseudomonas putida (iJN1462) (BioModels BIOMD0000001093): Alanine, aspartate and glutamate metabolism
Organism: Pseudomonas putida
24 reactions and 31 genes.
The model assigns no subsystems; reactions are grouped by the KEGG pathway of their KEGG reaction, so a group may be only a fragment of its pathway.

1. L-asparaginase, EC 3.5.1.38, 3.5.5.4, 3.5.1.1
   L-Asparagine + H2O -> L-Aspartate + Ammonium  (periplasm)
   Genes: ansB

2. Glutaminase, EC 6.3.5.2, 4.3.3.6, 6.3.5.5, 1.4.7.1, 6.3.5.4, 3.5.1.2, 6.3.4.2, 1.4.1.13, 3.5.1.38
   L-Glutamine + H2O -> L-Glutamate + Ammonium  (periplasm)
   Genes: ansB

3. 1-pyrroline-5-carboxylate dehydrogenase, EC 1.5.1.12, 1.2.1.88
   1-Pyrroline-5-carboxylate + 2 H2O + Nicotinamide adenine dinucleotide -> L-Glutamate + H+ + Nicotinamide adenine dinucleotide - reduced  (cytosol)
   Genes: putA

4. Glutamine synthetase, EC 6.3.1.2
   ATP + L-Glutamate + Ammonium -> ADP + L-Glutamine + H+ + Phosphate  (cytosol)
   Genes: glnA

5. Asparagine synthase (glutamine-hydrolysing), EC 6.3.5.4
   L-Aspartate + ATP + L-Glutamine + H2O -> AMP + L-Asparagine + L-Glutamate + H+ + Diphosphate  (cytosol)
   Genes: asnB

6. L-asparaginase, EC 3.5.1.38, 3.5.5.4, 3.5.1.1
   L-Asparagine + H2O -> L-Aspartate + Ammonium  (cytosol)
   Genes: ansA or PP_1160

7. Argininosuccinate synthase, EC 6.3.4.5
   L-Aspartate + ATP + L-Citrulline -> AMP + N(omega)-(L-Arginino)succinate + H+ + Diphosphate  (cytosol)
   Genes: argG

8. Argininosuccinate lyase, EC 4.3.2.1
   N(omega)-(L-Arginino)succinate <-> L-Arginine + Fumarate  (cytosol)
   Genes: argH

9. Adenylsuccinate lyase, EC 4.3.2.2
   N6-(1,2-Dicarboxyethyl)-AMP <-> AMP + Fumarate  (cytosol)
   Genes: purB

10. Aspartate carbamoyltransferase, EC 2.1.3.2
   L-Aspartate + Carbamoyl phosphate -> N-Carbamoyl-L-aspartate + H+ + Phosphate  (cytosol)
   Genes: pyrB and pyrC'

11. L-aspartate oxidase, EC 1.4.3.2, 1.4.3.16
   L-Aspartate + H2O + O2 -> Hydrogen peroxide + Ammonium + Oxaloacetate  (cytosol)
   Genes: nadB

12. Aspartate transaminase, EC 2.6.1.1
   2-Oxoglutarate + L-Aspartate <-> L-Glutamate + Oxaloacetate  (cytosol)
   Genes: aruH or tyrB

13. Glutamate dehydrogenase  NAD, EC 1.4.1.3, 1.4.1.2, 1.4.1.4
   L-Glutamate + H2O + Nicotinamide adenine dinucleotide <-> 2-Oxoglutarate + H+ + Nicotinamide adenine dinucleotide - reduced + Ammonium  (cytosol)
   Genes: gdhB

14. Glutamate dehydrogenase (NADP), EC 1.4.1.13, 1.4.1.3, 1.4.1.4
   L-Glutamate + H2O + Nicotinamide adenine dinucleotide phosphate <-> 2-Oxoglutarate + H+ + Nicotinamide adenine dinucleotide phosphate - reduced + Ammonium  (cytosol)
   Genes: gdhA

15. Glutamate synthase (NADPH), EC 1.4.1.13
   2-Oxoglutarate + L-Glutamine + H+ + Nicotinamide adenine dinucleotide phosphate - reduced -> 2 L-Glutamate + Nicotinamide adenine dinucleotide phosphate  (cytosol)
   Genes: gltD and gltB

16. Glutamine synthetase, EC 6.3.1.2
   ATP + L-Glutamate + Ammonium -> ADP + L-Glutamine + H+ + Phosphate  (cytosol)
   Genes: glnA

17. Carbamoyl-phosphate synthase (glutamine-hydrolysing), EC 6.3.5.5
   2 ATP + L-Glutamine + H2O + Bicarbonate -> 2 ADP + Carbamoyl phosphate + L-Glutamate + 2 H+ + Phosphate  (cytosol)
   Genes: carB and carA

18. L-alanine transaminase, EC 2.6.1.2
   2-Oxoglutarate + L-Alanine <-> L-Glutamate + Pyruvate  (cytosol)
   Genes: alaA or alaC

19. Glutamine phosphoribosyldiphosphate amidotransferase, EC 2.4.2.14
   L-Glutamine + H2O + 5-Phospho-alpha-D-ribose 1-diphosphate -> L-Glutamate + Diphosphate + 5-Phospho-beta-D-ribosylamine  (cytosol)
   Genes: purF

20. 4-aminobutyrate transaminase, EC 2.6.1.19
   4-Aminobutanoate + 2-Oxoglutarate -> L-Glutamate + Succinic semialdehyde  (cytosol)
   Genes: gabT or PP_4108

21. Succinate-semialdehyde dehydrogenase (NAD), EC 1.2.1.16, 1.2.1.24
   H2O + Nicotinamide adenine dinucleotide + Succinic semialdehyde -> 2 H+ + Nicotinamide adenine dinucleotide - reduced + Succinate  (cytosol)
   Genes: sad-II

22. Succinate-semialdehyde dehydrogenase (NADP), EC 1.2.1.79, 1.2.1.16
   H2O + Nicotinamide adenine dinucleotide phosphate + Succinic semialdehyde -> 2 H+ + Nicotinamide adenine dinucleotide phosphate - reduced + Succinate  (cytosol)
   Genes: gabD-I or sad-I or sad-II or gabD-II

23. L-aspartase, EC 4.3.1.1
   L-Aspartate -> Fumarate + Ammonium  (cytosol)
   Genes: aspA

24. Adenylosuccinate synthase, EC 6.3.4.4
   L-Aspartate + GTP + IMP -> N6-(1,2-Dicarboxyethyl)-AMP + GDP + 2 H+ + Phosphate  (cytosol)
   Genes: purA

Genes: argH, argG, ansA, PP_1160, ansB, asnB, pyrB, pyrC', nadB, aspA, carB, carA, glnA, gdhB, gdhA, purF, gltD, gltB, putA, sad-II, gabD-I, sad-I, gabD-II, gabT, PP_4108, purB, purA, alaA, alaC, aruH, tyrB